Possible Homo sapiens genes, matched automatically to the figure's text: TYK2, JAK1, TLR7, TLR3, STAT2, IRF9, TRAF3, IRF3

Caption: Schematic of innate immune signaling triggered by WNV infection through cytosolic RLRs or endosomal TLRs. Solid lines indicate the primary response. Broken lines indicate the amplification response driven by IRF-7 after initial IFN production by the infected cell. P denotes phosphorylation; Ubq denotes ubiquitin modification. Infection by WNV produces RNA intermediates in the cytosol that are detected as non-self by the host RLR. RIG-I acts as the main sensor for WNV during the early steps of infection. RIG-I activation promotes interaction with IPS-1 that leads to the recruitment of TRAF3, TBK1 and Iκκ-ε or NEMO, Iκκ–α, and Iκκ–β, which results in activation and nuclear translocation of IRF-3 and NF-κB, respectively. Small amounts of constitutively produced IRF-7 also may be activated via this pathway. IRF-3, IRF-7, and NF-κB bind the IFN-β gene promoter and induce transcription. Secretion of IFN-β by the infected cells results in paracrine type I IFN signaling through IFNAR. Activation of IFNAR induces phosphorylation of JAK1 and Tyk2, which can promote the formation of the heterotrimer ISGF3 formed by STAT1, STAT2 and IRF-9. Ultimately, translocation into the nucleus of ISGF3 induces hundreds of interferon-stimulated genes (ISG), including IRF-7. During late phases of infection, detection of WNV also relies on MDA5, whereas Iκκ-ε promotes specific ISG induction through phosphorylation of STAT1 on serine 708. Induction of IFN-α genes (except IFN-α4) occurs mainly via the transcriptional activity of IRF-7. Putative mechanisms by which WNV antagonizes the type I IFN response are marked and include (a) a delay in recognition of WNV RNA by RIG-I []; (b) attenuation of TLR3 signaling by the NS1 protein []; (c) reduction in IFN-β gene transcription by the viral NS2A protein []; (d) blockade of phosphorylation of Tyk2 []; (e) down-regulation of IFNAR expression through virus-induced protein degradation pathways []; and (f) inactivation of the IFN-regulated JAK/STAT signaling pathway [] through redistribution of cellular cholesterol [].
Paper: Cell-Intrinsic Innate Immune Control of West Nile Virus Infection. Michael S. Diamond, et al. Trends Immunol. ;33(10):522-530. PMC3461102, F1
Pathway figure: Cell-Intrinsic Innate Immune Control of West Nile Virus Infection
